Pathway figure: Pathway bar plot explanation and pathway map explanation
Paper: Effects of Mycobacterium vaccae vaccine in a mouse model of tuberculosis: protective action and differentially expressed genes. Wen-Ping Gong, et al. Mil Med Res. 2020;7:25. PMC7268289, F7
Candidate Homo sapiens genes, from OCR of the figure and alias matching: TNF, TLR2, TLR6, TOLLIP, CASP3, FADD, TIRAP, LBP, IRAK4, 100187907, TRAF6, CTSK, TLR3, IRF3, MTOR, EIF4E, RHEB, EIF4B, PIR, BCR, PTEN, BAD

Caption: Pathway bar plot explanation and pathway map explanation. The bar plot showed the top 10 enrichment score [−log10 (P-value)] value of the significantly upregulated pathways a and downregulated pathways b. The significantly upregulated signaling pathway c and downregulated pathway d mostly associated with M. vaccae vaccine treatment were selected to show here. Yellow marked nodes are associated with downregulated genes, orange marked nodes are associated with upregulated or only whole dataset genes, green nodes have no significance
